Reaction: 3alpha-hydroxysteroid:NAD+ 3-oxidoreductase
KEGG reaction R10422

Equation
3alpha-Hydroxysteroid + NAD+ <=> 3-Oxosteroid + NADH + H+

Compounds
* NAD+ (C00003, C21H28N7O14P2)
* NADH (C00004, C21H29N7O14P2)
* H+ (C00080, H)
* 3-Oxosteroid (C01876, C19H30O)
* 3alpha-Hydroxysteroid (C03072, C19H32O)

Substrate-product pairs
* NAD+ / NADH (RC00001)
* 3-Oxosteroid / 3alpha-Hydroxysteroid (RC00144)

Enzymes
* 3alpha-hydroxysteroid 3-dehydrogenase (Re-specific) (EC 1.1.1.213)
* 3alpha-hydroxysteroid 3-dehydrogenase (EC 1.1.1.357)
* 3alpha-hydroxysteroid 3-dehydrogenase (Si-specific) (EC 1.1.1.50)

Comment
* general reaction
* Si-specific with respect to NAD+ (ec 1.1.1.50)
* Re-specific with respect to NAD+ (ec 1.1.1.213)
* stereo-specificity is not known (ec 1.1.1.357)
* NADP+ (see R10423)

Cross-references
* RHEA: 34782
